A human disease entry

## Genes
* SOD1 (superoxide dismutase 1)

This disease is Spastic tetraplegia and axial hypotonia, progressive.
KEGG disease H03087
Category: Nervous system disease

Spastic tetraplegia and axial hypotonia, progressive (STAHP), is a severe neurological syndrome characterized by infantile-onset progressive motor function loss, axial hypotonia, and spastic tetraparesis. It has been reported that loss-of-function mutations in SOD1 cause this syndrome. SOD1 is the principal cytoplasmic superoxide dismutase in humans and plays a major role in regulating redox potential.

## Classification
* Human diseases in ICD-11 classification > 21 Symptoms, signs or clinical findings, not elsewhere classified > Symptoms, signs or clinical findings of the nervous system > Symptoms or signs involving the nervous system > Paralytic symptoms > MB50  Tetraplegia

## Cross-references
* ICD-11: MB50.1
* OMIM: 618598

## References
* Ezer S et al. Infantile SOD1 deficiency syndrome caused by a homozygous SOD1 variant with absence of enzyme activity. Brain 145:872-878 (2022) doi:10.1093/brain/awab416
* Park JH et al. SOD1 deficiency: a novel syndrome distinct from amyotrophic lateral sclerosis. Brain 142:2230-2237 (2019) doi:10.1093/brain/awz182
